# Macrogol 6000 (JP18)
KEGG drug D06422

## Properties
* Formula: H2O(C2H4O)n

## Efficacy
* Pharmaceutic aid (ointment base, water-soluble)

## Classification
* Drugs listed in the Japanese Pharmacopoeia > Chemicals

## Cross-references
* CAS: 25322-68-3
* PubChem: 47208078
* LigandBox: D06422
* NIKKAJI: J335.604C
